RHEA:68136: acetophenone + NADPH + H(+) = (R)-1-phenylethanol + NADP(+)

Left side:
- acetophenone: CHEBI:27632; formula C8H8O, charge 0; SMILES CC(=O)c1ccccc1
- NADPH [NADPH(4−)]: CHEBI:57783; formula C21H26N7O17P3, charge -4; SMILES NC(=O)C1=CN([C@@H]2O[C@H](COP(=O)([O-])OP(=O)([O-])OC[C@H]3O[C@@H](n4cnc5c(N)ncnc54)[C@H](OP(=O)([O-])[O-])[C@@H]3O)[C@@H](O)[C@H]2O)C=CC1
- H(+) [hydron]: CHEBI:15378; formula H, charge 1; SMILES [H+]
Right side:
- (R)-1-phenylethanol: CHEBI:45616; formula C8H10O, charge 0; SMILES C[C@@H](O)c1ccccc1
- NADP(+) [NADP(3−)]: CHEBI:58349; formula C21H25N7O17P3, charge -3; SMILES NC(=O)c1ccc[n+]([C@@H]2O[C@H](COP(=O)([O-])OP(=O)([O-])OC[C@H]3O[C@@H](n4cnc5c(N)ncnc54)[C@H](OP(=O)([O-])[O-])[C@@H]3O)[C@@H](O)[C@H]2O)c1
Reaction SMILES (left to right): CC(=O)C1=CC=CC=C1.NC(=O)C1=CN([C@@H]2O[C@H](COP(=O)([O-])OP(=O)([O-])OC[C@H]3O[C@@H](N4C=NC5=C4N=CN=C5N)[C@H](OP(=O)([O-])[O-])[C@@H]3O)[C@@H](O)[C@H]2O)C=CC1.[H+]>>C[C@@H](O)C1=CC=CC=C1.NC(=O)C1=CC=C[N+]([C@@H]2O[C@H](COP(=O)([O-])OP(=O)([O-])OC[C@H]3O[C@@H](N4C=NC5=C4N=CN=C5N)[C@H](OP(=O)([O-])[O-])[C@@H]3O)[C@@H](O)[C@H]2O)=C1
Status: approved, chemically balanced.
Gene Ontology function: GO:0004090 carbonyl reductase (NADPH) activity
Comment: Evidence for this reaction published in: DOI=10.1080/10242420600893827 Weckbecker A., Hummel W. Cloning, expression, and characterization of an (R)-specific alcohol dehydrogenase from Lactobacillus kefir. Biocatal. Biotrans. 24:380-389 (2006)
Specific form of: a secondary alcohol + NADP(+) = a ketone + NADPH + H(+) (RHEA:19257)

Enzymes curated in Swiss-Prot (1 proteins, 1 organisms):
- Lentilactobacillus kefiri (Lactobacillus kefiri): adh, NADP-dependent (R)-specific alcohol dehydrogenase (Q6WVP7; experimental)
